EGFR (epidermal growth factor receptor) (part 2 of 3)
Homo sapiens, CollecTRI2

Regulator class: candidate transcription cofactor
Content: signed links from curated resources and from text mining of abstracts (ExTRI2); counts in brackets are statements of an increase or a decrease

Activated targets, continued:
- ISYNA1: ExTRI2 (3 up, 0 down); PMID 22430206, 21761100, 26936397, 22363173, 18307254
- SHH (sonic hedgehog signaling molecule): ExTRI2 (2 up, 1 down); PMID 25355554, 19500387, 15675968, 23709101
- TNS4: ExTRI2 (2 up, 1 down); PMID 26852686, 17643115, 32732965
- RUNX1: ExTRI2 (2 up, 0 down); PMID 27617577, 16675540
- LRRC32: ExTRI2; PMID 31033124
- MMP15: ExTRI2; PMID 24792576
- LAMA3: ExTRI2; PMID 38049664
- SLC13A2: ExTRI2 (4 up, 1 down); PMID 16173126, 22465384, 21036164, 30025103
- SPRED1: ExTRI2; PMID 32727536
- FADD: ExTRI2; PMID 17689285
- CLDN11 (claudin 11): ExTRI2; PMID 28203706
- STK11: ExTRI2 (2 up, 0 down); PMID 24468202, 33335306, 33569513, 18644433
- HK1: ExTRI2 (2 up, 0 down); PMID 31940844, 11782486
- ESM1: ExTRI2; PMID 32561533
- SLC5A5: ExTRI2 (3 up, 0 down); PMID 34853814, 24193032, 29190908, 21245850
- GNRH2 (gonadotropin releasing hormone 2): ExTRI2; PMID 19608641
- MACC1: ExTRI2; PMID 33469705
- RHOA: ExTRI2 (12 up, 2 down); PMID 25542369, 18326710, 21212278, 21937717, 19755152, 31920140, 17510211, 21273532 and 5 more
- GPI: ExTRI2; PMID 9173868
- ZEB1: ExTRI2 (15 up, 6 down); PMID 29499765, 33396457, 37844343, 33087324, 34320372, 25897987, 32728068, 23576557 and 9 more
- SPARC: ExTRI2; PMID 36462647
- SMG1: ExTRI2 (3 up, 0 down); PMID 15082764, 21854628
- GRIN2B: ExTRI2 (2 up, 0 down); PMID 26204818, 30298963
- C16orf82: ExTRI2 (2 up, 0 down); PMID 33450985
- TIMP2: ExTRI2; PMID 31568657, 24792576
- TGFB2: ExTRI2; PMID 24588338
- ID1: ExTRI2 (3 up, 0 down); PMID 18842581, 21606196
- EREG: ExTRI2 (28 up, 7 down); PMID 17116246, 15705969, 33520984, 19138957, 36994208, 26381405, 27442430, 31181806 and 29 more
- FZD1: ExTRI2; PMID 35744950
- FSHB: ExTRI2; PMID 23449028
- DKK1: ExTRI2 (2 up, 0 down); PMID 33172955
- EZR: ExTRI2; PMID 34375550, 1382070
- FUT4: ExTRI2 (2 up, 0 down); PMID 25672851, 27757838
- SCG2: ExTRI2; PMID 29648638
- JAG2: ExTRI2; PMID 19398556, 16880536
- TRBV20OR9-2: ExTRI2; PMID 1537871, 4646103, 36697107
- HIPK2: ExTRI2 (2 up, 0 down); PMID 31131063
- CRNDE: ExTRI2; PMID 28493025
- RPP14: ExTRI2; PMID 22450744
- CTSV: ExTRI2; PMID 32331211
- HBEGF: ExTRI2 (30 up, 2 down); PMID 37762395, 11208719, 15705969, 14764442, 34494649, 16407398, 12099696, 10548517 and 28 more
- PROX1: ExTRI2; PMID 18627789
- VCAM1: ExTRI2 (18 up, 0 down); PMID 17599409, 28459461, 22936342, 26173590, 18182168, 35281466, 26071554, 37245426 and 1 more
- TNFRSF9: ExTRI2; PMID 24837434
- NR4A1: ExTRI2; PMID 16152586
- CACNA1G: ExTRI2; PMID 34674590
- MUC1: ExTRI2 (10 up, 2 down); PMID 23686469, 25738771, 24073690, 36810913, 22108499, 30305724, 31077779, 11483589 and 3 more
- ACLY: ExTRI2; PMID 25483192
- IL6: ExTRI2 (34 up, 11 down); PMID 25173978, 37271223, 22158046, 34393797, 30197274, 31772161, 11701462, 24047696 and 30 more
- AKT1: ExTRI2 (242 up, 21 down); PMID 14657666, 20395290, 21690228, 20116128, 15289342, 26695142, 28820056, 12970364 and 337 more
- RET: ExTRI2 (4 up, 1 down); PMID 20730556, 28460442, 18503159, 7720669, 10068277, 30257958
- DES (desmin): ExTRI2; PMID 9733102
- TGM1: ExTRI2 (2 up, 0 down); PMID 28004780, 28808357
- CCL20 (C-C motif chemokine ligand 20): ExTRI2 (16 up, 0 down); PMID 36012347, 32601464, 20816914, 31936670, 20962853, 34599298, 33495652, 28387727 and 2 more
- PRSS56: ExTRI2; PMID 28611210
- VGF (VGF nerve growth factor inducible): ExTRI2; PMID 35762443
- CXCL12: ExTRI2 (2 up, 0 down); PMID 29022239, 24906407, 22384257
- HAS2: ExTRI2 (3 up, 0 down); PMID 37047782, 31718895, 32762950
- PI3: ExTRI2; PMID 33771199
- ADM: ExTRI2; PMID 25698580
- MDK: ExTRI2 (3 up, 0 down); PMID 25744307, 15361836, 32671980, 19190345
- TM4SF5: ExTRI2 (6 up, 0 down); PMID 22292774, 28458469, 22178131
- F3: ExTRI2 (6 up, 1 down); PMID 19276385, 32923403, 19074872, 29703472, 34205482, 30093972, 11041230, 14667977 and 1 more
- CCND3: ExTRI2; PMID 11469683
- NCF1: ExTRI2; PMID 18577517
- ENAH: ExTRI2 (2 up, 0 down); PMID 31323325
- MIR126: ExTRI2; PMID 32006662
- FAS: ExTRI2 (3 up, 0 down); PMID 17182072, 17689285
- ACE: ExTRI2 (3 up, 0 down); PMID 26699146
- SERPINE2: ExTRI2 (5 up, 0 down); PMID 21947785, 31501409, 15622520
- PFKM: ExTRI2; PMID 29677490
- LAPTM4B: ExTRI2; PMID 25588945, 35242237, 30940109, 31639425
- LDLR (low density lipoprotein receptor): ExTRI2 (9 up, 3 down); PMID 34504181, 36916513, 29208426, 7208230, 33569299, 22586629, 23859617
- ACSL1 (acyl-CoA synthetase long chain family member 1): ExTRI2; PMID 22238402
- VIM: ExTRI2 (15 up, 2 down); PMID 18270318, 25542369, 22797360, 37844343, 21909139, 19088723, 38146687, 24459579 and 10 more
- MMP17: ExTRI2; PMID 23850346
- CELF1: ExTRI2; PMID 15082764
- SFTPC: ExTRI2; PMID 12829451
- UPP1: ExTRI2; PMID 15054105
- TRAF3: ExTRI2; PMID 15634453
- SIX1: ExTRI2 (3 up, 0 down); PMID 36261513
- MYC: ExTRI2 (31 up, 6 down); PMID 23365639, 26269183, 18550772, 30001368, 29556289, 26244656, 19878607, 30921351 and 40 more
- FN1: ExTRI2 (26 up, 1 down); PMID 17382577, 11108151, 10325245, 12164862, 11737589, 20198308, 36578010, 30926678 and 10 more
- ENTPD1: ExTRI2; PMID 36543373
- ARF1: ExTRI2; PMID 24407288
- GZMB: ExTRI2 (2 up, 0 down); PMID 16524880, 32426176
- MAPK9: ExTRI2 (2 up, 0 down); PMID 26452771, 16814101
- SLC26A11: ExTRI2; PMID 37689240
- E2F1: ExTRI2 (3 up, 1 down); PMID 22085699, 31892280, 29264472, 36652476
- LEF1: ExTRI2; PMID 19133254, 31027181
- CEBPB: ExTRI2 (2 up, 0 down); PMID 18413814, 32526700
- CLDN1: ExTRI2 (2 up, 3 down); PMID 32132671, 31545907, 35301287
- EPHB4: ExTRI2 (3 up, 0 down); PMID 15930280, 16205642, 16816380
- ASAP3: ExTRI2; PMID 31410024
- CST3: ExTRI2; PMID 20882990
- CHEK2: ExTRI2; PMID 19414362
- ADRB2: ExTRI2; PMID 15459114
- IRS2: ExTRI2; PMID 16707456
- PTK2: ExTRI2 (14 up, 1 down); PMID 23764753, 15389641, 23362871, 29665129, 18577466, 22494416, 29238610, 32907364 and 10 more
- SMAD4: ExTRI2; PMID 30268447, 36916004
- PVR: ExTRI2; PMID 37516256
- PLCG1: ExTRI2 (28 up, 1 down); PMID 20395290, 20510673, 16525023, 30921351, 14500405, 8343130, 24155396, 10092515 and 25 more
- EIF2AK3: ExTRI2 (4 up, 1 down); PMID 38170570, 17533150, 19168569, 30935067, 23133538, 15219850, 19836351
- SMURF1: ExTRI2; PMID 24241683
- IL1R1: ExTRI2; PMID 22791816
- VEGFA: ExTRI2 (142 up, 24 down); PMID 29022239, 31167229, 18795291, 12063543, 11059786, 11355942, 15995627, 17938260 and 117 more
- LAMB3: ExTRI2; PMID 32350443
- KLF5: ExTRI2; PMID 17158781
- CTSC: ExTRI2; PMID 32331211, 31145622
- ANG: ExTRI2; PMID 35955934, 29606349
- BCRP1: ExTRI2; PMID 26054673, 17938326
- PNPLA2: ExTRI2; PMID 22238402
- SMAD3: ExTRI2 (2 up, 0 down); PMID 33231090, 20736313, 30171053
- SPHK2: ExTRI2; PMID 20579378, 36882214
- GAST: ExTRI2 (12 up, 0 down); PMID 23765435, 9918860, 29379775, 10751319, 25738771, 9169507, 11029879, 15887112 and 1 more
- CDH17: ExTRI2 (2 up, 0 down); PMID 22676223
- PRDX2: ExTRI2; PMID 24801752
- TOP2A: ExTRI2; PMID 24092808
- EPHA2: ExTRI2 (7 up, 0 down); PMID 19948216, 19531623, 31665243, 21245847, 17374733, 26744526, 18030354, 33572284 and 1 more
- CLMP: ExTRI2; PMID 25400132
- MAP2K7: ExTRI2 (5 up, 1 down); PMID 21832242, 27064005, 19132220, 23992319, 25181017, 23620784, 35410600, 38157366 and 1 more
- ERBB4: ExTRI2 (7 up, 2 down); PMID 17101554, 25366420, 16267617, 22493501, 8351242, 30607817, 24927194, 7213116 and 2 more
- MAPK8: ExTRI2 (16 up, 1 down); PMID 15734884, 36578822, 10856308, 36241099, 23505542, 10467423, 16316986, 9446590 and 14 more
- NFE2L2: ExTRI2 (11 up, 0 down); PMID 22249257, 26904167, 16487036, 17008637, 27911877, 33916908, 35806042, 22969147 and 3 more
- KIF2C: ExTRI2; PMID 37916740
- TGFBR1: ExTRI2; PMID 33231090
- SIAH2: ExTRI2; PMID 18629630
- AKT2: ExTRI2 (5 up, 1 down); PMID 24083596, 15257099, 25479591, 28456993, 24895459, 24565443
- LINC00520 (long independently transcribed non-coding RNA 520): ExTRI2; PMID 30707166
- ID3: ExTRI2 (4 up, 0 down); PMID 21975932, 23022473
- FBXW7: ExTRI2; PMID 20208556, 28522751
- LIN28B: ExTRI2; PMID 28084458
- TFF1: ExTRI2; PMID 12891554
- PCNA: ExTRI2 (13 up, 1 down); PMID 35930599, 16284070, 25394504, 35804959, 30713819, 29923357, 32706027, 22692198 and 7 more
- AFP: ExTRI2; PMID 8898244
- ACOD1: ExTRI2; PMID 24928511
- RPS16 (ribosomal protein S16): ExTRI2 (3 up, 0 down); PMID 36261513
- CDCP1: ExTRI2 (5 up, 0 down); PMID 28537886, 22315226
- TNK2: ExTRI2 (3 up, 0 down); PMID 22553920, 22615583, 28921811
- HNRNPH1: ExTRI2; PMID 23633480
- PPIA: ExTRI2; PMID 37298389
- TDO2: ExTRI2; PMID 22198508
- TNFSF11: ExTRI2 (5 up, 0 down); PMID 23349978, 28600504, 24047892, 21887704
- TESC: ExTRI2; PMID 32365487
- STAT5A: ExTRI2 (8 up, 0 down); PMID 17927978, 21214269, 34514247, 31475882, 23534780, 25573954, 11973644, 14583472 and 3 more
- FOXK2: ExTRI2; PMID 31281520
- SRC: ExTRI2 (30 up, 4 down); PMID 21532887, 20116128, 23362871, 19690143, 18467645, 36031050, 10775506, 26453921 and 31 more
- VEGFD: ExTRI2; PMID 18636661, 11235991
- BIN3: ExTRI2 (3 up, 0 down); PMID 35915159
- TEK: ExTRI2 (2 up, 0 down); PMID 29291395, 21173154
- SOD1: ExTRI2; PMID 35385781
- TYRO3: ExTRI2; PMID 10368634, 19056486
- DYNC1I2: ExTRI2; PMID 23434660
- ZNRF1: ExTRI2 (2 up, 0 down); PMID 26572622, 35218706
- ETV1: ExTRI2; PMID 28167502
- PLAUR: ExTRI2 (2 up, 0 down); PMID 27377703, 31434965
- ODC1 (ornithine decarboxylase 1): ExTRI2 (2 up, 0 down); PMID 6983989, 7541245, 8162346
- TNFRSF6B (TNF receptor superfamily member 6b): ExTRI2 (4 up, 1 down); PMID 23707413, 35478210
- EPS15: ExTRI2 (2 up, 0 down); PMID 10481267, 9000562, 9162018, 9950686, 7608194, 25263444, 7797522, 8183552 and 5 more
- SRF: ExTRI2 (3 up, 0 down); PMID 16125057, 32548701
- HCP5: ExTRI2; PMID 31131047
- IFI44: ExTRI2; PMID 26747779
- AGR2: ExTRI2 (2 up, 1 down); PMID 35600368, 25666625, 29662194
- ITGB8: ExTRI2; PMID 32175330
- BSG: ExTRI2 (7 up, 0 down); PMID 17264401, 26718028, 26722437, 21805028, 30320488, 37298389
- MAP3K1: ExTRI2; PMID 21969564
- BTC: ExTRI2 (5 up, 1 down); PMID 35494243, 28703301, 22684500, 37859621, 33479497, 22315454, 11133810, 21205091
- YAP1: ExTRI2 (28 up, 5 down); PMID 36801645, 37388902, 21800344, 29163769, 29693249, 31771093, 29449645, 29487002 and 17 more
- LCT: ExTRI2; PMID 9889180, 29719437
- UBIAD1: ExTRI2; PMID 38092882
- CDKN1A: ExTRI2 (30 up, 15 down); PMID 15734884, 21115909, 15961274, 36607250, 9716460, 19329556, 38146687, 10077642 and 40 more
- VTCN1: ExTRI2 (2 up, 0 down); PMID 34839353, 32853956
- SLTM: ExTRI2 (19 up, 8 down); PMID 20154724, 19117057, 10942601, 29609071, 24362532, 26030179, 37188656, 29416720 and 28 more
- XIAP: ExTRI2 (2 up, 0 down); PMID 17487368, 16115895
- SOX9: ExTRI2 (9 up, 1 down); PMID 33288882, 25623042, 22294553, 21512138, 25004243, 33989664, 34163029
- PIK3R1: ExTRI2 (8 up, 1 down); PMID 16505146, 12154034, 1501243, 29677490, 10648629, 9417065, 11879570, 15920762 and 8 more
- GAP43 (growth associated protein 43): ExTRI2; PMID 20133770
- RNF125: ExTRI2 (2 up, 0 down); PMID 26027934
- RASGRF1: ExTRI2; PMID 25746002
- HSPB1: ExTRI2 (2 up, 1 down); PMID 24903273, 26739047, 35000271
- RETNLB: ExTRI2; PMID 18832447
- TCTN1: ExTRI2; PMID 25304031
- CDKN2B: ExTRI2 (2 up, 0 down); PMID 12187077, 20424117
- RAP2B: ExTRI2; PMID 15143162
- GMNN: ExTRI2 (2 up, 0 down); PMID 36601056, 34658851
- INPP5D: ExTRI2; PMID 32493823
- PTX3: ExTRI2; PMID 36651911
- SPP1: ExTRI2 (6 up, 5 down); PMID 37183661, 25352284, 35741065, 29958800, 19327775, 19925653, 27089830, 35140497 and 4 more
- DEFB103B: ExTRI2 (20 up, 0 down); PMID 15814714, 25114113, 22704618, 27034006, 28811680, 22035653, 26733497, 19523197 and 5 more
- SLC1A2: ExTRI2 (3 up, 0 down); PMID 10727511, 24782323, 30028091, 22488924
- SERPINE1 (serpin family E member 1): ExTRI2 (36 up, 1 down); PMID 19365582, 19132220, 19249354, 18255094, 16457817, 24265642, 20953304, 22158046 and 14 more
- IFIT1: ExTRI2; PMID 25503978
- GPR61: ExTRI2; PMID 21712088
- CXADR: ExTRI2; PMID 12576544
- NTRK3: ExTRI2; PMID 23416450
- COPS5: ExTRI2 (2 up, 0 down); PMID 18534028, 32994335, 26396917
- CFLAR: ExTRI2 (5 up, 1 down); PMID 11553704, 17689285, 15644326, 25085901, 19426671
- RNASE7: ExTRI2 (6 up, 0 down); PMID 29066761, 27513608, 24747887
- SCD: ExTRI2; PMID 30876460, 25575964
- MIR96: ExTRI2 (2 up, 0 down); PMID 27746161
- CDC25B: ExTRI2; PMID 15498512, 22721997
- ARG2: ExTRI2 (3 up, 0 down); PMID 35674115
- MIR200A: ExTRI2; PMID 33671000
- CSF2: ExTRI2 (15 up, 0 down); PMID 19890352, 22912784, 26263242, 26033355, 11916239, 22581348, 12833133, 14701705
- SNAI2: ExTRI2 (14 up, 4 down); PMID 29022239, 23142284, 37408388, 34320372, 26718770, 18685621, 20565806, 33509942 and 9 more
- GNL3: ExTRI2; PMID 27959384
- ITGB1: ExTRI2 (10 up, 0 down); PMID 23595626, 25990368, 9843973, 21620958, 20956544, 15042583, 10473632, 11168942 and 1 more
- GCH1: ExTRI2; PMID 36044597
- EGR1: ExTRI2 (31 up, 7 down); PMID 20981109, 19414352, 15292961, 11152283, 22792188, 19032775, 21998680, 15863471 and 26 more
- ANGPT1: ExTRI2 (3 up, 1 down); PMID 32316750, 16373414, 12067982, 17571162
- FLT1: ExTRI2 (4 up, 1 down); PMID 30636550, 30008907, 23989136, 30714556, 20124108
- PDAP1: ExTRI2; PMID 35716012
- CTSB: ExTRI2; PMID 26623174, 29455656
- SEC11A: ExTRI2; PMID 32564026
- PPP2R3A: ExTRI2; PMID 33892492
- SPATS2L: ExTRI2 (2 up, 0 down); PMID 33959491
- ANXA6: ExTRI2 (3 up, 1 down); PMID 18850003, 30590459, 1420329, 36230969
- SNCA: ExTRI2; PMID 33713002
- TYMS: ExTRI2 (10 up, 1 down); PMID 33015030, 19529774, 31189612, 24994038, 21136888, 22569898
- MET: ExTRI2 (12 up, 4 down); PMID 27790245, 21423210, 21982684, 17495520, 24115218, 25482018, 28749535, 11228164 and 12 more
- IL1B: ExTRI2 (10 up, 0 down); PMID 26808616, 31722981, 22791816, 32562736, 34537318, 26448179, 17977827, 22824323 and 1 more
- VAV2: ExTRI2 (2 up, 0 down); PMID 10618391, 12955089, 20940296
- MUC16: ExTRI2 (2 up, 0 down); PMID 24073690, 8780543, 17376521
- PTGS2: ExTRI2 (172 up, 4 down); PMID 11668514, 22675459, 24092824, 23635401, 18645679, 17616668, 12930301, 11910351 and 119 more
- DNM1L: ExTRI2; PMID 35523103
- EPS8: ExTRI2 (5 up, 0 down); PMID 11099046, 23229386, 33432368, 27573546, 31118055, 10581192, 7608194, 12127568 and 6 more
- KRT5: ExTRI2 (5 up, 0 down); PMID 11875647, 25051199
- COL17A1 (collagen type XVII alpha 1 chain): ExTRI2; PMID 34550317
- SMN1: ExTRI2; PMID 38170570
- PDGFB: ExTRI2; PMID 33427061
- PTH: ExTRI2; PMID 25324357
- PRDM1: ExTRI2 (5 up, 0 down); PMID 30197274, 35185556
- TINCR: ExTRI2; PMID 33446634
- OLFML3: ExTRI2; PMID 36755314
- TUSC3: ExTRI2; PMID 34733314
- LDHA: ExTRI2 (2 up, 0 down); PMID 33481676
- BIRC3: ExTRI2 (4 up, 0 down); PMID 20959404, 16115895, 17487368
- IL4R: ExTRI2 (2 up, 0 down); PMID 11277615
- BCL2: ExTRI2 (25 up, 13 down); PMID 28938696, 22461702, 23850692, 24096476, 12839682, 30106102, 36637084, 11098053 and 45 more
- RAP1A: ExTRI2 (3 up, 0 down); PMID 16182283
- DNMT1: ExTRI2 (3 up, 1 down); PMID 26351843, 22430797, 32211850
- BLK: ExTRI2; PMID 34873478
- METTL14: ExTRI2; PMID 33430867
- COPS6: ExTRI2; PMID 26267535, 32134157
- PRAP1: ExTRI2 (4 up, 0 down); PMID 24340014, 24792576
- SDC2: ExTRI2 (2 up, 0 down); PMID 23374155
- NOS2: ExTRI2 (13 up, 1 down); PMID 19403642, 12828935, 15950906, 27683110, 21882257, 29599917, 34537318
- BMX: ExTRI2 (5 up, 0 down); PMID 18667312, 14676838, 17823122, 23198769
- PDE4D: ExTRI2; PMID 37914699
- PTHLH: ExTRI2 (22 up, 1 down); PMID 35373517, 17882547, 31293052, 19825997, 17533397, 15072578, 35761298, 15219850 and 2 more
- SREBF1: ExTRI2 (5 up, 1 down); PMID 37171232, 24159371, 22031849, 20009104, 27477273, 22586629, 31063640, 26555173
- DCN (decorin): ExTRI2; PMID 17335953
- BST2: ExTRI2; PMID 30890618
- CD276 (CD276 molecule): ExTRI2; PMID 35590371, 32447027
- CSF1: ExTRI2; PMID 22276166
- ACTA2: ExTRI2 (3 up, 1 down); PMID 22362908, 28881584, 31152892
- AKR1B10: ExTRI2; PMID 25738771
- NGF: ExTRI2 (4 up, 0 down); PMID 24557415
- CAPN2: ExTRI2 (2 up, 0 down); PMID 11319218, 29909039
- RIPK1: ExTRI2; PMID 32605153
- AICDA: ExTRI2 (4 up, 0 down); PMID 30333118, 35740609
- FASN: ExTRI2 (10 up, 2 down); PMID 37171232, 29449326, 26043686, 33604287, 24801752, 17182072, 12931129, 17539658 and 7 more
- SPRY4: ExTRI2; PMID 26768617
- SLC5A1: ExTRI2 (9 up, 1 down); PMID 21560657, 25600494, 23724167, 25936754, 34155348, 21464950, 34006822, 26429938 and 1 more
- CDK2: ExTRI2 (8 up, 2 down); PMID 34619160, 24083596, 35706815, 21837402, 30713819, 17940036, 21472235, 18160626 and 4 more
- HK2: ExTRI2 (4 up, 2 down); PMID 33253711, 26216352, 34236149, 36546770
- AKT1S1: ExTRI2; PMID 32467173, 31352195
- AKR1B1: ExTRI2; PMID 12604218
- KCNH1: ExTRI2; PMID 22061963
- CYP1B1: ExTRI2; PMID 15257099, 29290975, 19138943
- TGM2: ExTRI2 (3 up, 0 down); PMID 22142843, 21525012
- TRPV1: ExTRI2 (2 up, 1 down); PMID 25083990, 24061123, 27308393
- WNK1: ExTRI2; PMID 29025069
- NOTCH3: ExTRI2 (2 up, 1 down); PMID 32706027, 25125655, 25897987, 35862191
- KLRK1 (killer cell lectin like receptor K1): ExTRI2; PMID 24718859, 26439264
- CDX2: ExTRI2 (9 up, 0 down); PMID 22834965, 18854960
- ITGAM: ExTRI2; PMID 20566383
- S1PR3: ExTRI2; PMID 18701480
- EDN1 (endothelin 1): ExTRI2 (6 up, 1 down); PMID 17678888, 19269634, 19960438, 17974986, 32747363, 16173126
- MIF: ExTRI2; PMID 19530702, 38145300
- NEUROG1: ExTRI2; PMID 24004948
- CCN5: ExTRI2 (3 up, 0 down); PMID 15798095
- PLA2G4A (phospholipase A2 group IVA): ExTRI2 (9 up, 0 down); PMID 20850495, 21702012, 12135705, 21678415, 19617645, 19199341
- AREG: ExTRI2 (70 up, 5 down); PMID 8049525, 17116246, 27561911, 37082622, 15705969, 22825057, 26805187, 26381405 and 86 more
- MMP7: ExTRI2 (24 up, 1 down); PMID 10398277, 20980803, 25738771, 26344692, 25085584, 19221016, 24981249, 29558202 and 6 more
- IDE: ExTRI2; PMID 25544681
- TACC3: ExTRI2; PMID 23936413
- BRAF (B-Raf proto-oncogene, serine/threonine kinase): ExTRI2 (2 up, 0 down); PMID 21772090, 20100961, 26323931, 36007218, 24676216, 25153497, 19547661, 15863375 and 15 more
- GLI1: ExTRI2 (2 up, 0 down); PMID 23762360
- LILRB1: ExTRI2; PMID 26542803
- NTRK1: ExTRI2 (3 up, 0 down); PMID 24557415, 25512530
- SLC2A1: ExTRI2 (6 up, 0 down); PMID 12661915, 35618635, 26328941, 23817135
- CDK4: ExTRI2 (3 up, 0 down); PMID 21805028, 18160626, 12882691, 15367678
- CA3: ExTRI2; PMID 27051584
- SEMA3A: ExTRI2; PMID 18831963
- KCNA5 (potassium voltage-gated channel subfamily A member 5): ExTRI2; PMID 28072464
- CALM1: ExTRI2 (2 up, 0 down); PMID 34689832, 22157759
- CD69: ExTRI2; PMID 35935988
- PHLDA2: ExTRI2; PMID 29861842
- GBP1: ExTRI2 (3 up, 0 down); PMID 29115931, 22162832
- GRB2: ExTRI2 (3 up, 0 down); PMID 21920801, 7642641, 21067705, 26647992, 17251686, 8700557, 36578822, 35430415 and 1 more
- TLR4: ExTRI2 (4 up, 1 down); PMID 18403779, 31407063, 27282560, 22733781, 32195020
- FCGR2A: ExTRI2; PMID 24752341
- HES1: ExTRI2 (4 up, 2 down); PMID 36411521, 19915670, 37268635, 11152283, 30885551, 25043298, 16120441
- CREB1: ExTRI2 (4 up, 0 down); PMID 29059172, 36516759, 16671086, 17272394
- CXCR6: ExTRI2; PMID 30744655
- PLAT: ExTRI2 (2 up, 1 down); PMID 8780543, 25728938, 3141047, 8898244
- MMP14: ExTRI2 (15 up, 0 down); PMID 11865039, 19820359, 19515020, 15279711, 17475671, 19661247, 15817880, 27540907 and 3 more
- LGR4 (leucine rich repeat containing G protein-coupled receptor 4): ExTRI2; PMID 32626928
- VAV3: ExTRI2; PMID 31027181
- IFRD1: ExTRI2; PMID 26055519
- GGH: ExTRI2; PMID 23782942
- RPS6KA1: ExTRI2 (2 up, 0 down); PMID 22865467, 24552586, 14573593
- JAG1: ExTRI2 (2 up, 0 down); PMID 19398556, 22147731
- NUCLEOLIN: ExTRI2 (2 up, 0 down); PMID 24632608, 25015231
- CBL: ExTRI2 (2 up, 0 down); PMID 25573954, 37830613, 25479591, 25348515
- NRG1: ExTRI2 (2 up, 1 down); PMID 22684500, 33479497, 24951773, 36357571, 26961615
- ADAM17: ExTRI2 (16 up, 1 down); PMID 21874253, 25916723, 17227756, 32569674, 26175156, 16782893, 37271223, 19386603 and 7 more
- NOX1: ExTRI2 (6 up, 0 down); PMID 20814013, 15913451, 15710429
- PTPN22: ExTRI2; PMID 17395158
- USP8: ExTRI2; PMID 17121848, 23333852
- TAB1: ExTRI2; PMID 19393267
- B3GNT3: ExTRI2; PMID 33718036
- SOX2: ExTRI2, SIGNOR (21 up, 7 down); PMID 19882665, 31823521, 24036214, 22469032, 23009336, 36963368, 26447186, 29456350 and 12 more
- SLC7A11: ExTRI2; PMID 10554288
- AHR: ExTRI2; PMID 19255421, 34702270
- AQP1: ExTRI2; PMID 23370527
- BMP6: ExTRI2; PMID 10449605, 9935207
- EZH2: ExTRI2 (3 up, 0 down); PMID 31298955, 31171828, 28147317, 31568657
- YTHDF2: ExTRI2 (2 up, 0 down); PMID 33420027
- LIFR: ExTRI2 (2 up, 0 down); PMID 32963351, 31298142
- ROCK2 (Rho associated coiled-coil containing protein kinase 2): ExTRI2; PMID 23641788
- MUC5B: ExTRI2 (11 up, 0 down); PMID 27384035, 18757307, 17200179, 21455588, 19556605, 25287927
- MCL1: ExTRI2 (9 up, 5 down); PMID 20173022, 32308411, 26392303, 19763916, 23720781, 26739047, 33203722, 15382075 and 4 more
- AQP3: ExTRI2 (13 up, 2 down); PMID 18636178, 37047782, 27436370, 16848764, 28798161, 18064629, 32260143, 37175840 and 2 more
- ADD2: ExTRI2; PMID 25305142
- CSNK1A1: ExTRI2 (2 up, 0 down); PMID 37149115, 36929849
- HRAS: ExTRI2 (6 up, 0 down); PMID 23498955, 26323931, 8490966, 9833772, 37214397, 31775759, 7798267, 9563885 and 1 more
- PTGES: ExTRI2 (3 up, 0 down); PMID 22081067, 37190301
- CEMIP: ExTRI2; PMID 29229599, 25366117
- MOS: ExTRI2; PMID 25512530
- HGS: ExTRI2; PMID 12180964, 37577496
- BDNF: ExTRI2 (3 up, 0 down); PMID 20837532, 37673050, 22842573
- WNT5A: ExTRI2 (2 up, 1 down); PMID 33078208, 27959384
- VEGFC: ExTRI2 (3 up, 2 down); PMID 18627789, 31892990, 37605832, 11235991, 21074412
- TRIM27: ExTRI2; PMID 9173868
- TRIB3: ExTRI2; PMID 8596637
- IGF1R: ExTRI2 (6 up, 5 down); PMID 25355701, 17908353, 27790245, 29445126, 17307140, 30720056, 25925741, 30505497 and 8 more
- GPC1 (glypican 1): ExTRI2; PMID 23374155
- RGS16: ExTRI2; PMID 11602604
- MIR31: ExTRI2 (3 up, 0 down); PMID 25050641, 25229239, 26525105, 28147317
- KITLG: ExTRI2; PMID 18339685

Repressed targets (374):
- ITGB6: ExTRI2 (0 up, 2 down); PMID 31722981
- NEDD4L: ExTRI2; PMID 35090513
- ANKRD1: ExTRI2 (0 up, 2 down); PMID 30291293
- CASP3: ExTRI2 (3 up, 6 down); PMID 25550557, 24977233, 36125241, 29156817, 18817771, 25995714, 24284098, 25053108 and 1 more
- RECK: ExTRI2; PMID 26026961, 30412601
- STMN1: ExTRI2 (1 up, 2 down); PMID 26661905, 24113009
- LINC00460: ExTRI2 (1 up, 2 down); PMID 37559586
- CHI3L1: ExTRI2 (2 up, 1 down); PMID 20650887, 20224722, 15867231
- ABCC3: ExTRI2; PMID 28927112
- CASP6: ExTRI2; PMID 21997136
- KRT1: ExTRI2 (0 up, 2 down); PMID 9406816, 28808357
- CDC25A: ExTRI2 (1 up, 1 down); PMID 20926745, 12849999, 19075569, 17822758
- DAPK2: ExTRI2; PMID 21997136
- TREH: ExTRI2; PMID 9889180
- MIR125A: ExTRI2; PMID 19881956
- CHAT: ExTRI2; PMID 36048538
- ETS2: ExTRI2; PMID 20978205
- TJP1: ExTRI2 (2 up, 3 down); PMID 24854121, 32487741, 36757011, 20566668, 34537318
- CYP19A1: ExTRI2 (2 up, 3 down); PMID 31553790, 20093417
- ARID1A: ExTRI2 (2 up, 1 down); PMID 36869329, 36117191, 34715776, 36229854
- INSIG1: ExTRI2 (1 up, 1 down); PMID 34518524, 33842305
- PBK: ExTRI2; PMID 31611604, 19935791
- RCC2: ExTRI2 (0 up, 3 down); PMID 26661905
- AJAP1: ExTRI2 (0 up, 5 down); PMID 31171012, 28634045
- HAMP: ExTRI2 (0 up, 2 down); PMID 23907767
- MAP2K1: ExTRI2 (1 up, 2 down); PMID 26030179, 26323931, 36203195, 36007218, 10801894
- BICD1: ExTRI2; PMID 34439934
- BCR: ExTRI2; PMID 17459062
- CMPK1: ExTRI2 (1 up, 1 down); PMID 25277187, 23099802
- MAP1LC3B: ExTRI2 (0 up, 2 down); PMID 29760085, 30118375
- RASAL2: ExTRI2; PMID 34168046
- CFTR: ExTRI2 (1 up, 3 down); PMID 29928919, 35412656, 27558159
- KLF6: ExTRI2 (0 up, 2 down); PMID 32733026, 27966721
- EHMT2: ExTRI2; PMID 29374157
- CD74: ExTRI2; PMID 34247147
- IKBKB: ExTRI2; PMID 30585254
- DSG1: ExTRI2; PMID 34912369
- ALDH1A1: ExTRI2 (1 up, 1 down); PMID 22281474, 33764690, 30885551
- SHKBP1: ExTRI2; PMID 31138318
- DEFB1: ExTRI2 (0 up, 3 down); PMID 30575780
- CD47: ExTRI2 (3 up, 2 down); PMID 32082304, 37541303, 36414917, 32043750, 33299654
- FGF8: ExTRI2; PMID 19500387
- DYRK2: ExTRI2 (0 up, 3 down); PMID 33368138
- ALK: ExTRI2 (2 up, 2 down); PMID 29856687, 24404167, 31028202, 27424178
- MIR133B: ExTRI2; PMID 29344640
- CDK1: ExTRI2 (1 up, 1 down); PMID 33093643, 17940036, 20426488
- WBP2: ExTRI2; PMID 21642474, 27578003
- CLEC11A: ExTRI2 (0 up, 2 down); PMID 35267664
- ATG5 (autophagy related 5): ExTRI2 (0 up, 4 down); PMID 29760085, 30118375, 28390259, 25619386
- VHL (von Hippel-Lindau tumor suppressor): ExTRI2; PMID 34487971
- DCLK1: ExTRI2 (1 up, 1 down); PMID 37239162, 35157971
- POU5F1: ExTRI2 (2 up, 2 down); PMID 22213560, 22384257, 22935817, 31894290, 26996130
- MMP11: ExTRI2 (0 up, 2 down); PMID 34367983, 36756152
- IL22: ExTRI2; PMID 31750252
- ZFP36: ExTRI2 (1 up, 1 down); PMID 9173868, 34031239, 29627822
- KRT13: ExTRI2; PMID 28764725
- SOD2: ExTRI2 (1 up, 3 down); PMID 25477514, 28394354, 32704041, 17203769, 22662165
- MIR193A: ExTRI2; PMID 31205511, 29521232
- MIR4429: ExTRI2; PMID 35167433
- EIF2A: ExTRI2; PMID 29036202
- HOXD3: ExTRI2 (1 up, 1 down); PMID 34028973, 27244890
- MTA2: ExTRI2 (1 up, 1 down); PMID 24801752, 20426488
- DBX2: ExTRI2; PMID 37605090
- MAD2L1: ExTRI2 (0 up, 5 down); PMID 27697601, 25256346
- SMOX (spermine oxidase): ExTRI2 (1 up, 1 down); PMID 24530706
- PDGFRA: ExTRI2 (1 up, 1 down); PMID 25978031, 28831081, 25380967
- IDO1: ExTRI2 (3 up, 1 down); PMID 30615126, 33231319
- IRF1: ExTRI2 (4 up, 3 down); PMID 17918184, 24838750, 29411775, 23090954, 32005679, 10391680
- DMP1 (dentin matrix acidic phosphoprotein 1): ExTRI2; PMID 33420898
- SATB1: ExTRI2 (0 up, 2 down); PMID 30142547
- HOXB7: ExTRI2; PMID 26180042
- CCL5: ExTRI2 (2 up, 6 down); PMID 12819035, 30554073, 38092882, 15814736, 32005679, 23566546
- UBXN1: ExTRI2; PMID 27998759
- BIRC5: ExTRI2 (6 up, 4 down); PMID 24695557, 21268125, 28400195, 23374632, 36652476, 22075159, 37815870, 28319060 and 1 more
